Tetrahydrobiopterin biosynthesis in Dictyostelium discoideum (Social amoeba)

Class: Cofactor biosynthesis

Sub-pathway: tetrahydrobiopterin from 7,8-dihydroneopterin triphosphate
Step 1 of 3: 6-pyruvoyl tetrahydrobiopterin synthase, gene ptsA, UniProt Q1ZXI0, EC 4.2.3.12
  7,8-dihydroneopterin 3'-triphosphate = 6-pyruvoyl-5,6,7,8-tetrahydropterin + triphosphate + H(+) [RHEA:22048]
  Cofactors: Zn(2+)
  Function: Involved in the biosynthesis of tetrahydrobiopterin, an essential cofactor of aromatic amino acid hydroxylases. Catalyzes the transformation of 7,8-dihydroneopterin triphosphate into 6-pyruvoyl tetrahydropterin (By similarity).
